Tretinoin (part 1 of 10)
Mus musculus, Comparative Toxicogenomics Database, MeSH D014212

Tretinoin results in increased expression of mRNA:
- Ackr3, Ackr4, Acp4, Acp7, Adam33, Adamts18, Adamtsl4, Adgrf3, Adgrg2, Adh6b, Adra1a, Adra1b, Agmat, Agtr1a, Ajap1, Angpt4, Ankrd34b, Arhgef18, Arl4d, Atp8b1, Btn1a1, Btnl10, C2cd4a, C2cd4c, Capstert, Cacng6, Caln1, Capn6, Ca11, Casr, Ccdc3, Ccdc88b, Ccno, Cd38, Cdk15, Cebpe, Cela3b, Celf4, Cgn, Cldn11, Clec7a, Clic6, Clvs1, Cnpy1, Cntn1, Col4a4, Col8a1, Cox8c, Cps1, Crabp1, Cst12, Cst9, Cstdc1, Cyct, Cyp11b1, Cyp2d22, Cyp7b1, Cytip, Dact2, Dclk3, Dcn, Dhrs3, Diras2, Dlgap2, Dlk2, Dnajc5g, Dpp6, Ecm1, Efhc2, Elavl3, En2, Enpp1, Enpp3, Epcam, Epyc, Esx1, Esyt3, Etv4, Fam107a, Fap, Flrt1, Fmo2, Fmr1nb, Fnbp1, Fndc1, Foxh1, Foxl2, Foxl2os, Fstl3, Fthl17e, Fthl17d, Fut9, Fzd7, Gata6os, Gbp2, Gcgr, Gjb1, Glt1d1, Gnb3, Gpr55, Gprc5a, Grik3, Grik4, Gsdme, Gstt3, H2-Q2, Halr1, Hepacam, Hormad1, Hotairm1, Hoxaas3, Hpca, Plaat1, Htr6, Ica1l, Igfbp6, Il1rapl1, Il27ra, Il33, Iqch, Itih6, Krt15, Lbhd2, Lefty1, Lepr, Lhx2, Lpar3, Lrat, Lrrc32, Ly6a, Ly6k, M1ap, Magea10, Magea14, Magea5, Magea9, Magec2, Majin, Map3k13, Mcf2, Mei1, Mei4, Meioc, Mesp2, Mest, Misp3, Mmp15, Moxd1, Pals2, Muc4 (PMID 36189433)
- Mybphl, Myo7b, Myoz2, Myrip, Naaa, Ncoa4, Neu3, Nkain2, Nkx6-2, Npbwr1, Nr0b1, Nrp2, Nrsn2, Ntsr1, Nup62cl, Oit3, Or5m3b, Or5m9, Oscar, Otud6a, Ovol2, Oxnad1, P2ry14, Pappa2, Pax2, Pced1c-ps, Perp, Phf11d, Pitx2, Pitx3, Plb1, Plcb1, Plxnb3, Pnoc, Pou3f1, Pou4f1, Ppef2, Prr23a3, Prss42, Psg22, Rassf10, Rbm44, Rec8, Rhox13, Rhox2a, Rhox2-ps, Rhox6, Rhox9, Rnf222, Rpl3l, Runx1, S100z, Scube2, Sertm2, Sftpc, Sh2d2a, Shbg, Shisa3, Shisa9, Slc16a5, Slc22a4, Slc27a2, Slc44a3, Slc52a3, Slc6a14, Slc9a2, Slco2b1, Smc1b, Sncb, Sohlh2, Sowahd, Spon2, Sstr2, St6galnac3, St8sia6, Stac2, Stk32c, Stmn2, Syngr4, Synpr, Taf7l2, Tbx22, Tbx3os1, Tcerg1l, Terb1, Terb2, Tex11, Tex13b, Tex13d, Tktl2, Tmem114, Tmem117, Tmem255a, Tmem54, Tmem59l, Tnfrsf13b, Tnfsf13b, Tpbgl, Trap1a, Trh, Trim52, Trpm3, Tspan32, Tuba3b, Tuba8, Ugt8a, Vdr, Veph1, Vsig1, Vwa3a, Vxn, Wif1, Wnt11, Wnt2b, Wnt4, Wnt8a, Xlr4c, Zbtb7c, Zfp36l1-ps, Zfp488, Zfp985, Zfp990, Zic5 (PMID 36189433)
- Aard, Acp5, Acrbp, Add1, Aldh3a2, Alpl, Amot, Anxa5, Arap3, Arfgap3, Arg1, Atp1b2, B2m, Baiap2l1, Bcar1, Bhlhe40, Bmp1, Bmp2, Calcoco2, Cbx4, Cdx1, Chrne, Cidea, Clcn4, Clec11a, Clgn, Cmbl, Col13a1, Col4a1, Col4a2, Col5a1, Col9a2, Cotl1, Cox6a2, Cpe, Cphx1, Crygc, Crygf, Cyp11a1, D7Ertd128e, Dap, Ddc, Dhcr24, Dlk1, Dmrt1, Dmrtb1, Dnajc3, Dsp, Efnb1, Egfr, Elf1, Elf3, Epha2, Epha7, Erf, Eya2, F2r, Fbln1, Fbp2, Fgfr1, Folr1, Foxa1, Foxq1, Gas1, Gcnt2, Gfra1, Gsn, H19, H1f8, H2-D4, H2-DMa, H2-L, H2-Q7, Hal, Has2, Hnf1b, Hoxa3, Hoxa4, Hoxa5, Hoxb3, Hoxb4, Hoxb5, Hoxb6, Hoxb9, Htatsf1, Igf2, Igfbp3, Igfbp5, Il11ra2, Irx3, Itga3, Jund, Mapre3, Mcl1, Mdk, MEIS, Msx1, Msx2, Nrip1, Nxn, Or13c7, Osbpl5, Pax6, Pbx2, Pcbd1, Pdgfra, Pex2, Phlda1, Plagl1, Plat, Plcb3, Plekho1, Pmp22, Pptc7, Prkd1, Prph, Prrx2, Ptges, Ptpre, Raet1c, Reck, Reep1, Rev3l, Rhd, Rhoq, Rprd1b, Rps6ka4, Rrad, Sec23a, Sec63, Sema3e, Septin4, Septin5, Serpinh1, Ski, Slc16a2, SLC22A9, Slc51a, Smad9, Smarca2, Snai1, Sox3, Sox7, Spsb1, Srgn, St6gal1, Stra6, Stx1a, Stx2, Syt1 (PMID 16604517)
- Tbx3, Tef, Tgfb1i1, Tk1, Tll1, Tmeff2, Tnfrsf19, Tspan6, Tspyl4, Tuba3a, Ube2h, Ung, Wt1, Zfhx3, Zfp703, Zfpm1 (PMID 16604517)
- Abl1, Actn2, Ahcyl2, Aqp3, Aurkc, Boc, Btn2a2, Ccdc102a, Cfap263, Cdv3, Crygb, Csn3, Cuedc1, Dab2, Dock9, Dok4, Ehd2, Ermp1, Fam171a1, Fbp1, Gabarapl2, Gca, Ggt1, Hebp2, Hoxb13, Hoxb2, Kit, Micall2, Mmp9, Mrc2, Mybpc2, Nphp4, Nsd2, Pigz, Plekha6, Prtg, Purb, Rhob, Rprd1a, Rusc2, Spag4, Spns3, Timp2, Tle6, Tmtc1, Ttll6 (PMID 16788091)
- Cdh1, Cdh2, Cdh6, Cldn4, Cldn6, Cldn7, Ctnna1, Ctnnb1, Ctnnd1, Cubn, Dag1, Dsc2, Dsg2, Ezr, F11r, Gata4, Gata6, Krt18, Krt8, Lamb1, Lgmn, Pard3, Pcdhgc3, S100g, Sgce, Sox17, Stx3, Tjp1, Vcl (PMID 16236135)
- Abca1, Agt, Apoe, Cacng5, Cd36, Kitl, Pdlim4, Plce1, Plekhb1, Ptp4a3, Rbp1, Srebf1, Tgm2, Wnt7b (PMID 16505366)
- Akt1, Atf4, Atf6, Bcl2l1, Edem1, Eif2a, Eif2ak3, Ern1, Hspa5, Nfkb1, Ppp1r15a, Xbp1 (PMID 22498432)
- Aurkb, Birc5, Brca1, Ccna2, Ccnb2, Ezh2, Pcna, Pparg (PMID 17198874)
- Epb41l1, Gse1, Mtmr4, Myt1, Plekhg1, Rap1gap2, Smarcad1 (PMID 16169686)
- Cer1, Jun, Kdr, Myc, Shh, Vegfa (PMID 26272751)
- mt-Co2, Cpt1a, Cpt1b, Ppara, Ppargc1a, Ucp2 (PMID 16840543)
- Cryab, Hmox1, Hspb1, Hspb8, Hspd1, Hspe1 (PMID 20117194)
- Ascl1, Dcx, Th, Tubb3 (PMID 34627992)
- Cyp26c1, Hoxc10, Hoxc4, Hoxd1 (PMID 19897914)
- Hoxa6, Isl1, Mnx1, Syp (PMID 20865013)
- Adam10, Adam9, Bace1 (PMID 19476501)
- Avp, Per1, Per2 (PMID 17069763)
- Chat, Chrna3, Chrnb2 (PMID 17203487)
- Col10a1, Mmp13, Runx2 (PMID 16350840)
- Crabp2, Hoxa1, Hoxb1 (PMID 16038797)
- Dazl, Fhl5, Prm1 (PMID 18425777)
- Dkk1, Lrp6, Wnt7a (PMID 17064353)
- Isg15, Uba7, Usp18 (PMID 20935222)
- Med1, Med13, Med14 (PMID 16324150)
- Mitf, Prkca, Tyr (PMID 11851873)
- Pax3, Snai2, Sox10 (PMID 17038669)
- Aldh1a1, Tgfb3 (PMID 12834868)
- Aqp4, Gfap (PMID 11311979)
- Cfd, Plin1 (PMID 28291828)
- Cyp26a1, Greb1l (PMID 15688020)
- Dmc1, Sycp3 (PMID 16574651)
- Ets1, Fli1 (PMID 16211290)
- Fgf10, Ttf1 (PMID 15328022)
- Gad1, Gad2 (PMID 11841568)
- Gdf10, Mgp (PMID 18703560)
- Map2, Nefm (PMID 16424397)
- Nes, Pnpla6 (PMID 25137620)
- Rarb, Ucp1 (PMID 10600643)
- Rxrb, Spp1 (PMID 16392701)
- Afp (PMID 16619266)
- Aicda (PMID 16093312)
- Aqp5 (PMID 17097063)
- AY074887 (PMID 16963447)
- Bglap (PMID 16889531)
- Bmal1 (PMID 9704006)
- Bmp4 (PMID 16195406)
- Bmp7 (PMID 15996115)
- Cd1d1 (PMID 17392484)
- Cnr1 (PMID 16477621)
- Col11a2 (PMID 15206905)
- Cyp1a1 (PMID 3681488)
- Cyp26b1 (PMID 16688765)
- Ddit3 (PMID 21427059)
- Fabp7 (PMID 16083855)
- Fgf9 (PMID 15621532)
- Frmd7 (PMID 19892780)
- Hbegf (PMID 10075925)
- Hexim1 (PMID 16222702)
- Hoxb7 (PMID 16845368)
- Hoxb8 (PMID 16319892)
- Hoxd4 (PMID 16757478)
- Igsf8 (PMID 16203089)
- Krt19 (PMID 10748128)
- Lhx8 (PMID 16000160)
- Mcam (PMID 34942354)
- Meg3 (PMID 33493612)
- Nphs1 (PMID 16820792)
- Nr2c1 (PMID 17389641)
- Nrl (PMID 16854989)
- Pdgfc (PMID 17066417)
- Pdgfrb (PMID 21295132)
- Pik3r1 (PMID 16288212)
- Rara (PMID 8892963)
- Rarg (PMID 11237167)
- Serpinf1 (PMID 15051476)
- Sox11 (PMID 17055661)
- Stra8 (PMID 16461896)
- Tm4sf1 (PMID 37278767)
- Tra2b (PMID 15563401)
- Zrsr2-ps1 (PMID 16872448)

Tretinoin results in decreased expression of mRNA:
- Abcc2, Abcc3, Adam19, Adam23, Afg2a, Aoah, Apoh, Arl4a, Art2b, B4gat1, Birc2, Cacna1a, Ca14, Ccnd3, Cd37, Cdh3, Celf4, Cripto, Crisp1, Csrp2, Ctbp2, Ctsg, Cxcl10, Cyp2j6, D2Ertd127e, Ddx21, Degs1, Dpp6, Dstn, Eif2a, Eif4a2, En1, En2, Enc1, Epcam, Etv1, Etv4, Evx1, Fgf17, Fndc7, Fst, Ftsj3, G3bp2, Gbx2, Gjb5, Gnl3, Gnpnat1, Gpd1, Gria2, Grid1, Gstm2, Hck, Helb, Hltf, Hmga2, Hras, Hsd17b11, Ier2, Igh, Ina, Isyna1, Kank3, Khk, Klrg1, Krt17, Lama2, Ldhb, Lgals3, Lifr, Ltb, Map3k4, Marchf5, Mkrn1, Mmp10, Mogs, Msc, Mucl2, Myb, Mybbp1a, Mybl1, Mybl2, Myc, Mycn, Ndrg1, Nhsl3, Nifk, Noct, Nop2, Nop58, Nop56, Notch4, Npr3, Nr0b1, Nr2f6, Nr5a1, Nrdc, Nsun2, Pakap, Pcolce, Pcsk4, Pdgfa, Pdk1, Pfkp, Phc1, Pim2, Pla2g10, Pmm1, Pou4f2, Ppfibp2, Ptger3, Ptpn22, Pvt1, Ramp2, Rarg, Rbbp7, Recql5, Ren1, Rnase1, Rsad2, Runx1t1, Sdc1, Sgk1, Sh3pxd2a, Shmt1, Slc20a1, Slc25a53, Slc6a8, Slco3a1, Srm, Stk16, Sugt1, Taf1d, Taf6, Taf9, Tal1, Tcea3, Tcl1, Tet1, Tff2, Tfrc, Tmsb4x, Tnfsf9, Trim25, Trp53, Tufm, Ubox5, Uqcr11, Usp39, Utf1, Vdac2 (PMID 16604517)
- Vim, Wdr74, Wnt5a, Wnt6, Wwc1, Xrcc1, Zbtb7b, Zfp42, Zfp54, Znrf1 (PMID 16604517)
- Adamts5, Ankrd63, Aqp12, Arhgef37, Asic4, Bcan, Blk, Bmper, Bpifa6, Brinp3, C1ql2, Cabp1, Capn11, Cbln1, Cbln2, Ccl17, Cd86, Chrm2, Chst8, Ciita, Cnmd, Comp, Csmd3, Cx3cl1, Dcc, Dok5, Dok7, Dync1i1, Ebf1, Edn2, Egr1, Egr2, Egr3, Elovl2, Epha6, Eppin, Nalf1, Fam180a, Fam43b, Fer1l4, Foxf1, Foxs1, Frem3, Gldn, Glyatl3, Gnmt, Gpr20, Gpr88, Grem1, Grm7, Gzma, H2-Ab1, Hamp2, Hes5, Hrk, Hsd11b2, Hsd17b1, Igha, Ighe, Il22ra1, Il9r, Kazald1, Kcnc2, Kcne1, Kcnf1, Kcnh1, Kcnh5, Klhdc7a, Krt42, Lamp5, Lhx1, Lin7a, Lmcd1, Lrrc36, Lrrc3b, Lrrc75b, Lrrn3, Lrrtm3, Mab21l3, Masp1, Mb, Mdga1, Mgat4c, Mical2, Minar1, Miox, Mir503, Mrap2, Mroh5, Mug2, Mug3-ps, Myh8, Mylk2, NA, Nanos2, Npy2r, Nrxn3, Ntrk2, Pak6, Pcdh15, Pcdh8, Pdyn, Pdzrn4, Pex5l, Pitpnm3, Platr26, Pnmt, Ptpro, Rasl10a, Rgcc, Ripor3, Rnf152, Rnf207, Rtn4r, Sel1l3, Sema3g, Serpina12, Serpina3a, Serpina5, Serpinb1b, Sfn, Sgpp2, Sh3bgr, Slc13a2, Slc13a2os, Slc26a9, Slitrk5, Spata21, Spta1, Sstr3, Steap4, Strip2, Sult2b1, Sult6b2, Syt15, Tafa2, Tgfa, Tll1, Tmem72, Tmod1, Tnnc1, Tnnt2, Trim9, Trpc6, Ttc39aos1, Vcam1, Vegfd, Vstm2a, Wfdc10, Zar1 (PMID 36189433)
- Zg16 (PMID 36189433)
- Acaa2, B3gnt2, Cbr3, Ddx6, Dnajc16, Dnmt3b, Eif1a, Fgfbp1, Glrx3, Grik5, H2ac6, Irx2, Itm2b, Itpka, Kdm5b, Klf13, Klf9, Klk1, Ly6g6e, Mrpl15, Ndufa1, Otx2, Phlda2, Rabepk, Rassf2, Rexo1, Rigi, S100a10, Slain1, Socs2, Srpk2, Trh, Trim2, Vegfc, Wasf2, Ypel1, Zfp296, Zmat4 (PMID 16788091)
- Casp12, Casp3, Casp9, Ccna1, Ccnb1, Ccnc, Ccnd1, Ccne1, Cd44, Col2a1, Ddit3, Map3k5, Mapk10, Mapk8, Mapk9, Traf2 (PMID 22498432)
- Cplx1, Gfra3, Isl1, Mpz, Nefm, Pdlim3, Sncg, Synm (PMID 37278767)
- Fos, Itga2, Itga6, Itgb1, Itgb4, Krt10, Krt6 (PMID 10748128)
- Foxa1, Gfra1, Id4, Ptgs1, Sohlh1, Thy1 (PMID 34942354)
- Ablim1, Acin1, Bzw1, Clint1, Tomm70a (PMID 16169686)
- Col11a1, Ctsk, Dcn, Nfkb1, Smad2 (PMID 18703560)
- Dnajb1, Hspb6, Hspb7, Hspd1, Odf1 (PMID 20117194)
- Mesp1, Mixl1, Nes, Nrcam (PMID 26272751)
- Bglap, Ihh, Pthlh (PMID 16350840)
- Hoxa11, Hoxd12, Hoxd8 (PMID 19897914)
- Tgfbr1, Tgfbr2, Tgfbr3 (PMID 15389595)
- Capn1, Capn2 (PMID 17460283)
- Cftr, Foxa2 (PMID 12834868)
- Fgf8, Wnt3a (PMID 12588859)
- H4c16, Spp1 (PMID 16392701)
- Acan (PMID 16410076)
- Bmp4 (PMID 15996115)
- Ccl2 (PMID 16412693)
- Chrna4 (PMID 17203487)
- Col1a2 (PMID 10729205)
- Cyp26c1 (PMID 16688765)
- Dppa3 (PMID 18425777)
- Kcnn4 (PMID 30114691)
- Lhx6 (PMID 16000160)
- Lpl (PMID 16368784)
- Nanog (PMID 22466603)
- Nr2c1 (PMID 17389641)
- Pax5 (PMID 16093312)
- Pcna (PMID 33493612)
- Pou5f1 (PMID 16415856)
- Pparg (PMID 11237167)
- Retn (PMID 15047602)
- Rxrg (PMID 8838863)
- Sox9 (PMID 16505366)
- Tert (PMID 16180984)
- Tgfb2 (PMID 37866657)

Tretinoin results in increased expression of protein:
- Ca13, Ccnb1, Chek1, Fosl1, Hells, Mcm3, Phex, Pik3r5, Prl2c3, Rad51ap1, Scarb1, Slc2a1, Vegfa (PMID 20025956)
- Atf4, Atf6, Eif2ak3, Ern1, Hspa5, Xbp1 (PMID 22498432)
- Adam10, Adam9, Bace1, Psen1 (PMID 19476501)
- Ccna2, Ccnd1, Ccne1, Rbl1 (PMID 15231690)
- Chrna3, Chrna7, Chrnb2 (PMID 17203487)
- Gna13, Krt1, Spag9 (PMID 16619266)
- Aqp4, Gfap (PMID 11311979)
- Casp3, Prkca (PMID 11851873)
- Dcx, Map2 (PMID 34627992)
- Dlx2, Nes (PMID 16806298)
- Gab2, Tubb3 (PMID 16009726)
- H2ax, Trp53 (PMID 33823233)
- Krt18, Krt8 (PMID 7201471)
- Nanog, Pou5f1 (PMID 30442713)
- Nphs1, Nphs2 (PMID 15954902)
- Pax6, Pax7 (PMID 15996115)
- Pdgfrb, Sycp3 (PMID 21295132)
- Ager (PMID 32633565)
- Alpl (PMID 10704935)
- Aqp5 (PMID 17097063)
- Arhgef25 (PMID 16496360)
- Bax (PMID 21626648)
- Bmp4 (PMID 16195406)
- Bmpr1b (PMID 16894153)
- Casp9 (PMID 16764683)
- Cd44 (PMID 16724877)
- Cdkn1a (PMID 18425745)
- Chat (PMID 19135036)
- Cnr1 (PMID 16477621)
- Col3a1 (PMID 1708081)
- Crabp2 (PMID 40024514)
- Dkk1 (PMID 17064353)
- Foxl2 (PMID 36189433)
- Frmd7 (PMID 19892780)
- Gdpd5 (PMID 17275818)
- H2-K1 (PMID 6197180)
- Hbegf (PMID 12223961)
- Hexim1 (PMID 16222702)
- Jun (PMID 16511568)
- Myo7a (PMID 17331193)
- Nefh (PMID 28085149)
- Nefm (PMID 8892963)
- Nr2c1 (PMID 17389641)
- Pdgfc (PMID 17066417)
- Pdx1 (PMID 17244022)
- Pik3r1 (PMID 16288212)
- Prpf19 (PMID 20629186)
- Rara (PMID 34464682)
- Rhox13 (PMID 22190708)
- Smad1 (PMID 19058293)
- Smad7 (PMID 16410076)
- Ucp1 (PMID 15646024)
- Xaf1 (PMID 16530516)

Tretinoin affects the expression of mRNA:
- Casd1, Cbr3, Cdca7, Cyp2s1, Dapk1, Dennd2c, Depdc7, Epb41l3, H1f0, Il18, Kdm4b, Lgr4, Manea, Mlf1, Nfyb, Psmc3ip, Pxmp2, Rab25, Rad51c, Septin9, Stxbp4, Tmem9b, Unc13b, Zcchc18, Zfp518a (PMID 20421339)
- Bcl2l1, Cdh1, Cdh2, Ctnna2, Gfra2, Neurod1, Ntrk1, Otx2, Pou3f2 (PMID 16211290)
- B4galt5, B4galt6, Neu3, Sgpp1, St8sia5 (PMID 34627992)
- Tgfb1, Tgfb2, Tgfb3, Tgfbr1, Tgfbr2 (PMID 16235736)
- Cryaa, Hspb2, Hspb3, Hspb9 (PMID 20117194)
- Afp, Kdr (PMID 25137620)
- Col1a2, Sparc (PMID 24704097)
- Crabp1, Pax1 (PMID 9894676)
- Jun, Ltbr (PMID 16604517)
- Fgf3 (PMID 8800419)
- Hoxa7 (PMID 14708090)
- Igf2 (PMID 27307343)
- Sftpc (PMID 15328022)

Tretinoin results in decreased expression of protein:
- Dlx1, Dlx2, Dlx5, Dlx6, Edn1, Fgf8, Hand2 (PMID 17551590)
- Bdnf, Gdnf (PMID 17026715)
- Ccnb1, Col2a1 (PMID 22498432)
- Cdkn1a, Rb1 (PMID 15949692)
- Flg, Loricrin (PMID 25240866)
- Fos, Jun (PMID 10748128)
- Il6, Tnf (PMID 16412693)
- Pdgfc, Pdgfra (PMID 16956736)
- Rara, Rxra (PMID 15646024)
- Ahr (PMID 40024514)
- Bcl2 (PMID 11851873)
- Ccnd1 (PMID 18425745)
- Chrna4 (PMID 17203487)
- Ctnnb1 (PMID 17064353)
- Fut4 (PMID 19808863)
- Il12b (PMID 32633565)
- Kcnn4 (PMID 30114691)
- Myod1 (PMID 34464682)
- Nr2c1 (PMID 17389641)
- Pou5f1 (PMID 16415856)
- Rad54b (PMID 33823233)
- Retn (PMID 15047602)
- Smad4 (PMID 33493612)
- Smad6 (PMID 19058293)
- Sox9 (PMID 36189433)
- Tgfb2 (PMID 37866657)
- Wt1 (PMID 15855632)

Tretinoin affects the expression of protein:
- Actb, Actg1, Actl6a, Actr1a, Cfl1, Crabp2, Mela, Ndrg1, Nptn, Pde6b, Ranbp1, Rcn2, Tpm1 (PMID 15789344)
- Ar (PMID 16235736)

Tretinoin results in increased phosphorylation of protein:
- Akt1, Gsk3a, Gsk3b (PMID 16288212)
- Egfr, Erbb2 (PMID 16357442)
- Mapk1, Mapk3 (PMID 17026715)
- Prkca, Prkcb (PMID 19476501)
- Eif2s1 (PMID 22498432)
- Mapk8 (PMID 16619266)
- Rarg (PMID 12032135)
- Rb1 (PMID 15949692)
- Smad1 (PMID 19058293)

Tretinoin results in decreased activity of protein:
- Cyp1a1, Cyp1a2, Cyp1b1, Cyp2a4, Cyp2b10, Cyp2c29, Cyp2d22, Cyp3a11 (PMID 18420780)
- Capn1, Capn2 (PMID 17460283)
- Bmp4 (PMID 16818722)
- Gpx4 (PMID 16445905)
- Mapk14 (PMID 16424397)

Tretinoin affects the localization of protein:
- Adam10, Adam17, Adam9 (PMID 19476501)
- Bax, Cycs (PMID 16712891)
- Atf2 (PMID 16511568)
- Fgf3 (PMID 8800419)
- Hoxb1 (PMID 9184346)
- Rarg (PMID 16417947)
- Stat3 (PMID 17026715)

Tretinoin results in increased expression of:
- Crabp1, Crabp2, Hoxa1, Hoxa5, Rarb (PMID 8838863)
- Acvr2a (PMID 8959336)
- Cyp26a1 (PMID 10862743)
- Hand2 (PMID 15069081)
- Rarg (PMID 7934625)

Tretinoin results in increased activity of protein:
- Casp3, Casp9 (PMID 16291826)
- Alpl (PMID 10567916)
- Mapk8 (PMID 21626648)
- Ptpra (PMID 8959336)
- Rarg (PMID 12223961)
- Rxra (PMID 20035057)
- Sp1 (PMID 17097063)

Tretinoin results in decreased phosphorylation of protein:
- Akt1, Gsk3a, Gsk3b (PMID 16288212)
- Smad2, Smad3 (PMID 16410076)
- Mapk8 (PMID 16084493)
- Rb1 (PMID 18425745)

Tretinoin affects the expression of:
- Bmp4, Fgf10 (PMID 10862743)
- H19 (PMID 27307343)
- Hoxa1 (PMID 15722554)

Tretinoin results in decreased secretion of protein:
- Ccl2, Vegfa (PMID 16096774)
- Ifng (PMID 11970994)
- Retn (PMID 15047602)

Tretinoin results in increased cleavage of protein:
- Casp3, Parp1 (PMID 21626648)
- Nanog (PMID 29767511)

Tretinoin binds to protein:
- Crabp1, Crabp2 (PMID 17387344)

Tretinoin results in increased expression of protein alternative form:
- Gad1 (PMID 11841568)
- Hnrnpd (PMID 16514630)

Tretinoin results in increased acetylation of protein:
- H3f4, H4c16 (PMID 16845368)

Tretinoin results in decreased acetylation of protein:
- H3f4 (PMID 16415856)

Tretinoin results in increased methylation of gene:
- H3f4 (PMID 16415856)

Tretinoin results in decreased methylation of promoter:
- Meg3 (PMID 33493612)

Tretinoin results in increased abundance of protein:
- Pmaip1 (PMID 22110742)

Tretinoin results in increased methylation of promoter:
- Pou5f1 (PMID 16415856)

Tretinoin results in increased expression of protein modified form:
- Psen1 (PMID 19476501)

Tretinoin results in increased expression of mRNA alternative form:
- Rarb (PMID 16723356)

Tretinoin affects the expression of mRNA alternative form:
- Slc11a2 (PMID 16232120)

Tretinoin affects the expression of protein alternative form:
- Slc11a2 (PMID 16232120)

Tretinoin results in increased degradation of protein modified form:
- Sox2 (PMID 30442713)

Tretinoin results in decreased susceptibility to protein:
- Tgfb1 (PMID 21152098)

Tretinoin results in decreased expression of mRNA alternative form:
- Trp63 (PMID 16998800)

Interactions in context:
- [mono-(2-ethylhexyl)phthalate co-treated with Tretinoin] results in decreased expression of A2M mRNA (PMID 36189433)
- [bisphenol S co-treated with Tretinoin] results in decreased expression of AATK mRNA (PMID 30951980)
- AGN 193109 inhibits the reaction [Tretinoin results in increased expression of ABCA1 mRNA] (PMID 16505366)
- [bisphenol F co-treated with Tretinoin] results in decreased expression of ABCA1 mRNA (PMID 30951980)
- [mono-(2-ethylhexyl)phthalate co-treated with Tretinoin] results in increased expression of ABCA12 mRNA (PMID 36189433)
- [mono-(2-ethylhexyl)phthalate co-treated with Tretinoin] results in decreased expression of ABCB11 mRNA (PMID 36189433)
- [bisphenol F co-treated with Tretinoin] results in decreased expression of ABCB1B mRNA (PMID 30951980)
- [mono-(2-ethylhexyl)phthalate co-treated with Tretinoin] results in decreased expression of ABCB5 mRNA (PMID 36189433)
- Tretinoin inhibits the reaction [Carbon Tetrachloride results in increased expression of ABCC2 protein] (PMID 29964319)
- Tretinoin inhibits the reaction [ginsenoside Rg1 promotes the reaction [Carbon Tetrachloride results in increased expression of ABCC2 protein]] (PMID 29964319)
- Tretinoin inhibits the reaction [Carbon Tetrachloride results in increased expression of ABCC3 protein] (PMID 29964319)
- Tretinoin inhibits the reaction [ginsenoside Rg1 promotes the reaction [Carbon Tetrachloride results in increased expression of ABCC3 protein]] (PMID 29964319)
- [bisphenol S co-treated with Tretinoin] results in decreased expression of ABHD17A mRNA (PMID 30951980)
- [mono-(2-ethylhexyl)phthalate co-treated with Tretinoin] results in increased expression of ACE2 mRNA (PMID 36189433)
- [mono-(2-ethylhexyl)phthalate co-treated with Tretinoin] results in decreased expression of ACKR1 mRNA (PMID 36189433)
- [mono-(2-ethylhexyl)phthalate co-treated with Tretinoin] results in increased expression of ACKR3 mRNA (PMID 36189433)
- [mono-(2-ethylhexyl)phthalate co-treated with Tretinoin] results in increased expression of ACKR4 mRNA (PMID 36189433)
- [mono-(2-ethylhexyl)phthalate co-treated with Tretinoin] results in increased expression of ACP5 mRNA (PMID 36189433)
- [mono-(2-ethylhexyl)phthalate co-treated with Tretinoin] results in increased expression of ACP7 mRNA (PMID 36189433)
- [mono-(2-ethylhexyl)phthalate co-treated with Tretinoin] results in increased expression of ACSS2 mRNA (PMID 36189433)
- [bisphenol A co-treated with Tretinoin] results in decreased expression of ACTA2 mRNA (PMID 30951980)
- [bisphenol F co-treated with Tretinoin] results in decreased expression of ACTA2 mRNA (PMID 30951980)
- [bisphenol A co-treated with Tretinoin] results in decreased expression of ACTG2 mRNA (PMID 30951980)
- [bisphenol F co-treated with Tretinoin] results in decreased expression of ACTG2 mRNA (PMID 30951980)
- [bisphenol S co-treated with Tretinoin] results in decreased expression of ACTG2 mRNA (PMID 30951980)
- [bisphenol F co-treated with Tretinoin] results in decreased expression of ACTN1 mRNA (PMID 30951980)
- [mono-(2-ethylhexyl)phthalate co-treated with Tretinoin] results in decreased expression of ACTN2 mRNA (PMID 36189433)
- [mono-(2-ethylhexyl)phthalate co-treated with Tretinoin] results in decreased expression of ACVRL1 mRNA (PMID 36189433)
- [mono-(2-ethylhexyl)phthalate co-treated with Tretinoin] results in increased expression of ADAM33 mRNA (PMID 36189433)
- [bisphenol A co-treated with Tretinoin] results in decreased expression of ADAMTS1 mRNA (PMID 30951980)
- [bisphenol F co-treated with Tretinoin] results in decreased expression of ADAMTS1 mRNA (PMID 30951980)
- [bisphenol S co-treated with Tretinoin] results in decreased expression of ADAMTS1 mRNA (PMID 30951980)
- [mono-(2-ethylhexyl)phthalate co-treated with Tretinoin] results in decreased expression of ADAMTS17 mRNA (PMID 36189433)
- [mono-(2-ethylhexyl)phthalate co-treated with Tretinoin] results in increased expression of ADAMTS18 mRNA (PMID 36189433)
- [bisphenol A co-treated with Tretinoin] results in decreased expression of ADAMTS2 mRNA (PMID 30951980)
- [bisphenol F co-treated with Tretinoin] results in decreased expression of ADAMTS2 mRNA (PMID 30951980)
- [bisphenol F co-treated with Tretinoin] results in decreased expression of ADAMTS5 mRNA (PMID 30951980)
- [mono-(2-ethylhexyl)phthalate co-treated with Tretinoin] results in decreased expression of ADAMTS5 mRNA (PMID 36189433)
- [mono-(2-ethylhexyl)phthalate co-treated with Tretinoin] results in decreased expression of ADAMTS6 mRNA (PMID 36189433)
- [mono-(2-ethylhexyl)phthalate co-treated with Tretinoin] results in increased expression of ADAMTSL4 mRNA (PMID 36189433)
- [bisphenol F co-treated with Tretinoin] results in decreased expression of ADGRA2 mRNA (PMID 30951980)
- [bisphenol A co-treated with Tretinoin] results in decreased expression of ADGRE5 mRNA (PMID 30951980)
- [bisphenol F co-treated with Tretinoin] results in decreased expression of ADGRE5 mRNA (PMID 30951980)
- [mono-(2-ethylhexyl)phthalate co-treated with Tretinoin] results in increased expression of ADGRF3 mRNA (PMID 36189433)
- [mono-(2-ethylhexyl)phthalate co-treated with Tretinoin] results in decreased expression of ADGRG1 mRNA (PMID 36189433)
- [mono-(2-ethylhexyl)phthalate co-treated with Tretinoin] results in increased expression of ADGRG2 mRNA (PMID 36189433)
- [bisphenol F co-treated with Tretinoin] results in decreased expression of ADGRG6 mRNA (PMID 30951980)
- [bisphenol S co-treated with Tretinoin] results in decreased expression of ADGRG6 mRNA (PMID 30951980)
- [mono-(2-ethylhexyl)phthalate co-treated with Tretinoin] results in increased expression of ADGRG6 mRNA (PMID 36189433)
- ADH4 protein mutant form results in increased metabolism of Tretinoin (PMID 17279314)
- [mono-(2-ethylhexyl)phthalate co-treated with Tretinoin] results in increased expression of ADM mRNA (PMID 36189433)
- [mono-(2-ethylhexyl)phthalate co-treated with Tretinoin] results in increased expression of ADM2 mRNA (PMID 36189433)
- [mono-(2-ethylhexyl)phthalate co-treated with Tretinoin] results in increased expression of ADRA1A mRNA (PMID 36189433)
- [mono-(2-ethylhexyl)phthalate co-treated with Tretinoin] results in increased expression of ADRA1B mRNA (PMID 36189433)
- [mono-(2-ethylhexyl)phthalate co-treated with Tretinoin] results in decreased expression of AFP mRNA (PMID 36189433)
- [mono-(2-ethylhexyl)phthalate co-treated with Tretinoin] results in increased expression of AGMAT mRNA (PMID 36189433)
- AGN 193109 inhibits the reaction [Tretinoin results in increased expression of AGT mRNA] (PMID 16505366)
- [mono-(2-ethylhexyl)phthalate co-treated with Tretinoin] results in increased expression of AGT mRNA (PMID 36189433)
- [mono-(2-ethylhexyl)phthalate co-treated with Tretinoin] results in increased expression of AGTR1A mRNA (PMID 36189433)
- [bisphenol A co-treated with Tretinoin] results in decreased expression of AHNAK mRNA (PMID 30951980)
- [bisphenol F co-treated with Tretinoin] results in decreased expression of AHNAK mRNA (PMID 30951980)
- [bisphenol S co-treated with Tretinoin] results in decreased expression of AHNAK mRNA (PMID 30951980)
- AHR protein promotes the reaction [CYP2C39 protein results in increased hydroxylation of Tretinoin] (PMID 14623888)
- [ALDH1A3 results in increased chemical synthesis of Tretinoin] which results in increased expression of AHR (PMID 21807577)
- Tretinoin affects the reaction [ALDH1A3 affects the expression of AHR] (PMID 21807577)
- [Tretinoin co-treated with Cycloheximide] results in increased expression of AHR mRNA (PMID 21807577)
- Tretinoin inhibits the reaction [Tetrachlorodibenzodioxin results in increased expression of AHR protein] (PMID 40024514)
- [mono-(2-ethylhexyl)phthalate co-treated with Tretinoin] results in increased expression of AK7 mRNA (PMID 36189433)
- [mono-(2-ethylhexyl)phthalate co-treated with Tretinoin] results in decreased expression of AKAP4 mRNA (PMID 36189433)
- 2-(4-morpholinyl)-8-phenyl-4H-1-benzopyran-4-one inhibits the reaction [Tretinoin results in increased activity of AKT1 protein] (PMID 16288212)
- AKT1 protein inhibits the reaction [Tretinoin results in increased expression of RARB mRNA] (PMID 16613989)
- AKT1 protein inhibits the reaction [Tretinoin results in increased expression of TUBB3 protein] (PMID 16613989)
- PIK3R1 protein promotes the reaction [Tretinoin results in increased activity of AKT1 protein] (PMID 16288212)
- ALDH1A1 protein results in increased chemical synthesis of Tretinoin (PMID 16207763, 18831967)
- [DHRS3 gene mutant form results in increased abundance of Tretinoin] which results in decreased expression of ALDH1A1 mRNA (PMID 24005908)
- [mono-(2-ethylhexyl)phthalate co-treated with Tretinoin] results in decreased expression of ALDH1A1 mRNA (PMID 36189433)
- ALDH1A2 affects the chemical synthesis of Tretinoin (PMID 15652703)
- ALDH1A2 protein affects the chemical synthesis of Tretinoin (PMID 15069081)
- ALDH1A2 protein results in increased chemical synthesis of Tretinoin (PMID 16368932, 18831967)
- [DHRS3 gene mutant form results in increased abundance of Tretinoin] which results in decreased expression of ALDH1A2 mRNA (PMID 24005908)
- ALDH1A3 protein affects the chemical synthesis of Tretinoin (PMID 14623956)
- ALDH1A3 protein promotes the reaction [Tretinoin results in increased expression of RARB mRNA] (PMID 17207476)
- ALDH1A3 protein results in increased chemical synthesis of Tretinoin (PMID 16207763, 16836633, 18831967)
- ALDH1A3 results in increased chemical synthesis of Tretinoin (PMID 21807577)
- [DHRS3 gene mutant form results in increased abundance of Tretinoin] which results in decreased expression of ALDH1A3 mRNA (PMID 24005908)
- [bisphenol F co-treated with Tretinoin] results in decreased expression of ALG8 mRNA (PMID 30951980)
- AGN 193109 inhibits the reaction [Indinavir promotes the reaction [Tretinoin results in increased expression of ALPL protein]] (PMID 10704935)
- Indinavir promotes the reaction [Tretinoin results in increased expression of ALPL protein] (PMID 10704935)
- Tosylphenylalanyl Chloromethyl Ketone inhibits the reaction [Tunicamycin inhibits the reaction [Tretinoin results in increased activity of ALPL protein]] (PMID 10567916)
- Tretinoin results in increased expression of and results in increased N-linked glycosylation of ALPL protein (PMID 10567916)
- Tunicamycin inhibits the reaction [Tretinoin results in increased activity of ALPL protein] (PMID 10567916)
- [mono-(2-ethylhexyl)phthalate co-treated with Tretinoin] results in decreased expression of ALPPL2 mRNA (PMID 36189433)
- [mono-(2-ethylhexyl)phthalate co-treated with Tretinoin] results in decreased expression of ALX4 mRNA (PMID 36189433)
- [mono-(2-ethylhexyl)phthalate co-treated with Tretinoin] results in decreased expression of AMH mRNA (PMID 36189433)
- [mono-(2-ethylhexyl)phthalate co-treated with Tretinoin] results in increased expression of ANGPT4 mRNA (PMID 36189433)
- [bisphenol A co-treated with Tretinoin] results in decreased expression of ANGPTL4 mRNA (PMID 30951980)
